The Temporizin (TPZ) Family (TC 1.D.133)
========================================

Transporter Classification Database family. Class 1: Channels/Pores; subclass 1.D: Non-Ribosomally Synthesized Channels.

The Temporizin (TPZ) Family Temporizin is an artificial, hybrid peptide containing the N-terminal region of temporin A, the pore-forming region of gramicidin and a C-terminus consisting of alternating leucine and lysine. Temporizin-1 is a modification of temporizin with a reduction in the region responsible for insertion into membranes. They permeabilize cells and artificial membranes (Souza et al. 2016). Both temporizin and temporizin-1 are toxic against T. cruzi with temporizin displaying slightly more potency. At concentrations up to 100 μg/ ml, both peptides exhibited low toxicity in J774 cells, a macrophage lineage cell line, and no toxicity was observed in mouse primary peritoneal macrophages. In contrast, the peptides showed some toxicity in rat adenoma GH3 cells and Jurkat human lymphoma cells with temporizin-1 displaying lower toxicity. Thus, a shortened form of the hybrid temporizin peptide, temporizin-1, is efficient at killing T. cruzi, has low toxicity in wild-type mammalian cells and is a candidate for Chagas disease therapy (Souza et al. 2016).